MNXR187619: peptidylglycine monooxygenase

Reaction: a [protein] C-terminal glycine (MNXM19734) + L-ascorbate (MNXM727871) + O2 (MNXM735438) = alpha-hydroxyglycino group (MNXM728973) + H2O (WATER)
Not balanced or not checked.
Compounds:
- a [protein] C-terminal glycine (MNXM19734; metacycM:Peptide-C-terminal-Glycines), C2H3NO2*, charge -1, SMILES [*]NCC(=O)[O-]
- L-ascorbate (MNXM727871; chebi:38290), C6H7O6, charge -1, SMILES O=C1O[C@H]([C@@H](O)CO)C([O-])=C1O
- O2 (MNXM735438; chebi:15379), O2, charge 0, SMILES O=O
- alpha-hydroxyglycino group (MNXM728973; chebi:85203), C2H4NO3*, charge 0, SMILES [*]NC(O)C(=O)O
- H2O (WATER; mnx:WATER), H2O, charge 0, SMILES [H]O[H]
EC numbers: 1.14.17.3 (peptidylglycine monooxygenase)

The same reaction in each source database:
- ModelSEED rxn47761: O2 + L-Ascorbate + Peptide-C-terminal-Glycines = H2O + CPD-8528
